# single-stranded DNA cytosine deaminase
EC 3.5.4.38
Class: Hydrolases > Acting on carbon-nitrogen bonds, other than peptide bonds > In cyclic amidines
Systematic name: single-stranded DNA cytosine aminohydrolase
Also called: AID; activation-induced deaminase; AICDA (gene name); activation-induced cytidine deaminase

Reaction
cytosine in single-stranded DNA + H2O = uracil in single-stranded DNA + NH3

Substrates
cytosine in single-stranded DNA; H2O

Products
uracil in single-stranded DNA; NH3

Comment
The enzyme exclusively catalyses deamination of cytosine in single-stranded DNA. It preferentially deaminates five-nucleotide bubbles. The optimal target consists of a single-stranded NWRCN motif (W = A or T, R = A or G) [2]. The enzyme initiates antibody diversification processes by deaminating immunoglobulin sequences.

Orthologs
activation-induced cytidine deaminase (AICDA, AID, K10989): human AICDA

History
EC 3.5.4.38 created 2013

References
Sohail A et al. Human activation-induced cytidine deaminase causes transcription-dependent, strand-biased C to U deaminations. Nucleic Acids Res 31:2990-4 (2003) PMID:12799424
Larijani M et al. AID associates with single-stranded DNA with high affinity and a long complex half-life in a sequence-independent manner. Mol Cell Biol 27:20-30 (2007) PMID:17060445
Brar SS et al. Activation-induced deaminase, AID, is catalytically active as a monomer on single-stranded DNA. DNA Repair (Amst) 7:77-87 (2008) PMID:17889624
Larijani M and Martin A. Single-stranded DNA structure and positional context of the target cytidine determine the enzymatic efficiency of AID. Mol Cell Biol 27:8038-48 (2007) PMID:17893327
Verma S et al. Cloning and expression of activation induced cytidine deaminase from Bos taurus. Vet Immunol Immunopathol 134:151-9 (2010) PMID:19766322
